POMC (Homo sapiens): relations recorded in Comparative Toxicogenomics Database
Gene-to-gene relations here were derived automatically, often by joining two papers through a shared chemical. They need not mean that one gene acts on the other.

POMC catalyses a step that follows the step catalysed by CRH [PMID 1321309, 2831029, 8888355, 11082157, 15019247, 20570051 and 2 more]; CYP11B1 [PMID 1321309, 11082157, 15019247, 16054388, 19900470, 21466817 and 2 more]; HSD11B1 [PMID 1321309, 11082157, 15019247, 15877012, 16054388, 16751407 and 5 more]; IL1B [PMID 1321309, 11082157, 12548226, 15019247, 21466817, 22100847]; NR3C1 [PMID 1321309, 11082157, 15019247, 17716631, 21466817, 22100847]; NR3C2 [PMID 1321309, 11082157, 15019247, 16566900, 21466817, 22100847]; OXT [PMID 1321309, 11082157, 15019247, 16554389, 21466817, 22100847]; TBX19 [PMID 1321309, 11082157, 15019247, 16390921, 21466817, 22100847].
POMC catalyses a step that precedes the step catalysed by ABCB1 [PMID 2551692, 2831029, 3015796, 9881897, 16551645, 21332028 and 3 more]; AGT [PMID 2551692, 2831029, 3015796, 9881897, 11549694, 12088862 and 10 more]; AKR1C2 [PMID 11158055, 19489000, 21332028]; AKR1C3 [PMID 19010312, 19489000, 20036328, 21332028, 25463305]; AKR1C4 [PMID 11158055, 19489000, 21332028]; AKR1D1 [PMID 18624455, 19489000, 21332028]; CGA [PMID 2197970, 2243100, 8075637, 8547185, 9536209, 18401014 and 9 more]; CXCL8 [PMID 15780010, 19489000, 21332028]; FSHB [PMID 15967414, 16837613, 17954979, 19228890, 19489000, 20660033 and 3 more]; IFNB1 [PMID 2831029, 9881897, 16551645, 21332028, 21396343, 21466837 and 1 more]; IGF2 [PMID 2831029, 9881897, 16551645, 21332028, 21396343, 21466837 and 1 more]; INHBA [PMID 19489000, 20660033, 21332028]; KCNJ5 [PMID 2551692, 2831029, 3015796, 22798349]; LHB [PMID 2197970, 2243100, 8075637, 8547185, 9536209, 15525572 and 14 more]; NPPA [PMID 2434734, 2551692, 2831029, 2931268, 3015796, 9881897 and 4 more]; SRD5A1 [PMID 1944596, 2197970, 2339109, 8075637, 8547185, 9208814 and 6 more]; TGFB1 [PMID 18635743, 19489000, 21332028].
POMC changes the state of ABCG5 [PMID 17055487, 19489000, 21332028]; ABCG8 [PMID 17055487, 19489000, 21332028]; AHR [PMID 10478797, 19489000, 21332028]; AR [PMID 2831029, 3015796, 9881897, 11956172, 12676605, 16551645 and 7 more]; BID [PMID 19489000, 21332028, 22615136, 23482746]; CASP3 [PMID 19489000, 21332028, 23482746]; CDK2 [PMID 18850315, 19489000, 21332028]; CDKN1A [PMID 18850315, 19489000, 21332028]; CDKN1B [PMID 18850315, 19489000, 21332028]; CHRNA4 [PMID 11517245, 19489000, 21332028]; CHRNB2 [PMID 11517245, 19489000, 21332028]; CRH [PMID 19489000, 20702571, 21332028]; CRHR1 [PMID 19489000, 20702571, 21332028]; CSF2 [PMID 2831029, 9881897, 10460758, 16551645, 21332028, 21396343 and 1 more]; CXCL8 [PMID 2831029, 9881897, 16551645, 21332028, 21396343, 21466837 and 1 more]; CYP17A1 [PMID 14522586, 19489000, 21332028]; CYP2C9 [PMID 19489000, 21332028, 21768169]; EDN1 [PMID 19489000, 21332028, 21795739]; ESR1 [PMID 2831029, 9881897, 12676605, 16551645, 21332028, 21396343 and 1 more]; ESR2 [PMID 19489000, 19913605, 21332028]; FOXO1 [PMID 19489000, 21332028, 21768169]; G6PC1 [PMID 19489000, 21332028, 21768169]; GH1 [PMID 15772906, 19489000, 21332028]; GNRH1 [PMID 10566683, 19489000, 21332028]; HNF4A [PMID 19489000, 21332028, 21768169].
POMC changes the state of HSD11B2 [PMID 2831029, 9881897, 16551645, 21332028, 21396343, 21466837 and 1 more]; HSD17B10 [PMID 19489000, 21332028, 25526675]; HSD3B1 [PMID 2831029, 9881897, 16551645, 21332028, 21396343, 21466837 and 1 more]; IFNG [PMID 2831029, 9881897, 15663561, 16551645, 21332028, 21396343 and 1 more]; IGF1 [PMID 15809018, 19489000, 21332028]; IGFBP1 [PMID 19489000, 20085912, 21332028, 26604029]; IGFBP2 [PMID 15809018, 19489000, 21332028]; IGFBP3 [PMID 15809018, 19489000, 21332028]; IL10 [PMID 2831029, 9881897, 16551645, 21332028, 21396343, 21466837 and 1 more]; IL11 [PMID 19489000, 20074812, 21332028]; IL12A [PMID 19489000, 20130130, 21332028]; IL12B [PMID 19489000, 20130130, 21332028]; IL2 [PMID 2831029, 9881897, 16551645, 21332028, 21396343, 21466837 and 1 more]; IL5 [PMID 2831029, 9881897, 15663561, 16551645, 21332028, 21396343 and 1 more]; IL6 [PMID 2831029, 9881897, 16134523, 16255036, 16551645, 17000234 and 5 more]; INHBA [PMID 17636213, 19489000, 21332028]; KLK1 [PMID 2831029, 7473517, 9881897, 16551645, 21332028, 21396343 and 1 more]; LEP [PMID 16048798, 19489000, 21332028]; MMP3 [PMID 16009159, 19489000, 21332028]; MMP7 [PMID 16009159, 19489000, 21332028]; NCOA1 [PMID 19489000, 21332028, 21768169]; NR1I2 [PMID 14613717, 16054614, 19489000, 21291553, 21332028]; NR1I3 [PMID 19489000, 21332028, 21768169]; NR3C1 [PMID 2551692, 2831029, 3015796, 9881897, 11861974, 11956172 and 16 more]; NR3C2 [PMID 2551692, 2831029, 3015796, 15362971, 15761029, 17105867 and 3 more].
POMC changes the state of ORM1 [PMID 8946472, 16901474, 19489000, 21332028]; ORM2 [PMID 8946472, 19489000, 21332028]; PCK1 [PMID 19489000, 21332028, 21768169]; PGR [PMID 1544902, 4375319, 7414049, 14579009, 14667981, 15189034 and 10 more]; PRL [PMID 19489000, 20074812, 21332028, 26604029, 32004626]; PTK2 [PMID 19489000, 21332028, 21933904, 23482746]; SERPINB1 [PMID 2831029, 9881897, 16551645, 21332028, 21396343, 21466837 and 1 more]; SHBG [PMID 19489000, 21332028, 25349334]; TGFB1 [PMID 16403803, 19489000, 21332028]; TNF [PMID 2831029, 9881897, 16551645, 21332028, 21396343, 21466837 and 1 more]; TSG101 [PMID 2551692, 2831029, 3015796, 22798426]; VEGFA [PMID 16888808, 19489000, 21332028].
POMC controls production of 11-deoxycorticosterone [PMID 3015796]; 18-hydroxycortisol [PMID 3015796]; aldosterone [PMID 2551692, 2831029, 3015796]; cortisol [PMID 1741400, 2592361, 2831029, 9536209, 9881897, 16551645 and 3 more]; dehydroepiandrosterone sulfate [PMID 2161262]; progesterone [PMID 19489000, 21332028].
POMC has its expression controlled by APOE [PMID 31472362]; NR3C2 [PMID 16566900].
POMC is affected by (-)-epigallocatechin 3-gallate [PMID 20706672]; 4,4'-sulfonyldiphenol [PMID 31601247]; Aflatoxin B2 alpha [PMID 30157460]; CGP 52608 [PMID 28238834]; Citalopram [PMID 20414043]; Citalopram analog [PMID 20414043]; Clonidine [PMID 2455169, 6089027]; DDT [PMID 16329587]; GTP [PMID 2550106]; Lithium [PMID 2550106]; Osajin [PMID 20706672]; Pentagastrin [PMID 10481831]; Pomiferin [PMID 20706672]; Rosavin [PMID 20706672]; aspartame [PMID 1805284]; benzo[a]pyrene [PMID 27901495]; bis(2-chloroethyl) sulfide [PMID 8299707]; bisphenol A [PMID 31601247]; bromocriptine [PMID 1325994]; bucladesine [PMID 1325994]; buspirone [PMID 19762159]; carbamazepine [PMID 25979313]; cocaine [PMID 11750770]; cyproheptadine [PMID 642945]; dexamethasone [PMID 174842, 3015796, 9253312, 10780258, 32445661].
POMC is affected by ethanol [PMID 17934066]; fentanyl [PMID 20084599]; finasteride [PMID 19458216]; fludrocortisone [PMID 16566900]; fomepizole [PMID 17934066]; fulvestrant [PMID 31601247]; genistein [PMID 20706672]; guanosine 5'-[beta,gamma-imido]triphosphate [PMID 2550106]; hexachlorocyclohexane [PMID 16329587]; imipramine [PMID 19762159]; lansoprazole [PMID 16524691]; lead(0) [PMID 22112310]; melatonin [PMID 19301769, 21332028]; methyl methanesulfonate [PMID 23649840]; metyrapone [PMID 15265784, 16566900]; morphine [PMID 20084599]; naloxone [PMID 2255747]; paracetamol [PMID 16449370]; potassium atom [PMID 2550106]; prednisone [PMID 1977371]; rabeprazole [PMID 16524691]; sodium chloride [PMID 2550106]; sufentanil [PMID 15714323]; sumatriptan [PMID 7640145]; triamcinolone [PMID 7788158].
POMC is affected by triclosan [PMID 30510588].
POMC is in a complex with RORA.